Myo-inositol degradation into acetyl-CoA in Lacticaseibacillus casei (Lactobacillus casei)

Class: Polyol metabolism

Sub-pathway: acetyl-CoA from myo-inositol
Step 1 of 7: Inositol 2-dehydrogenase/D-chiro-inositol 3-dehydrogenase, gene iolG, UniProt A5YBJ7, EC 1.1.1.18, 1.1.1.369
  myo-inositol + NAD(+) = scyllo-inosose + NADH + H(+) [RHEA:16949]
  1D-chiro-inositol + NAD(+) = scyllo-inosine + NADH + H(+) [RHEA:25832]
  Evidence for the pathway: by sequence model
Step 2 of 7: Inosose dehydratase, gene iolE, UniProt A5YBJ9, EC 4.2.1.44
  scyllo-inosose = 3D-3,5/4-trihydroxycyclohexane-1,2-dione + H2O [RHEA:14065]
  Cofactors: glutathione, Co(2+), Mn(2+)
  Evidence for the pathway: by sequence model
Step 3 of 7: 3D-(3,5/4)-trihydroxycyclohexane-1,2-dione hydrolase, gene iolD, UniProt A5YBJ6, EC 3.7.1.22
  3D-3,5/4-trihydroxycyclohexane-1,2-dione + H2O = 5-deoxy-D-glucuronate + H(+) [RHEA:25836]
  Cofactors: Mg(2+), thiamine diphosphate
  Function: Involved in the cleavage of the C1-C2 bond of 3D-(3,5/4)-trihydroxycyclohexane-1,2-dione (THcHDO) to yield 5-deoxy-glucuronate (5DG).
  Evidence for the pathway: by sequence model
Step 4 of 7: 5-deoxy-glucuronate isomerase, gene iolB, UniProt A5YBJ4, EC 5.3.1.30
  5-deoxy-D-glucuronate = 5-dehydro-2-deoxy-D-gluconate [RHEA:25840]
  Function: Involved in the isomerization of 5-deoxy-glucuronate (5DG) to 5-dehydro-2-deoxy-D-gluconate (DKG or 2-deoxy-5-keto-D-gluconate).
  Evidence for the pathway: by sequence model
Step 5 of 7: 5-dehydro-2-deoxygluconokinase, gene iolC, UniProt A5YBJ5, EC 2.7.1.92
  5-dehydro-2-deoxy-D-gluconate + ATP = 6-phospho-5-dehydro-2-deoxy-D-gluconate + ADP + H(+) [RHEA:13497]
  Evidence for the pathway: by sequence model
Step 7 of 7: Malonate-semialdehyde dehydrogenase, gene iolA, UniProt A5YBJ3, EC 1.2.1.27
  3-oxopropanoate + NAD(+) + CoA + H2O => hydrogencarbonate + acetyl-CoA + NADH + H(+) [RHEA:76615]
  2-methyl-3-oxopropanoate + NAD(+) + CoA + H2O => propanoyl-CoA + hydrogencarbonate + NADH + H(+) [RHEA:20804]
  Function: Catalyzes the oxidation of malonate semialdehyde (MSA) and methylmalonate semialdehyde (MMSA) into acetyl-CoA and propanoyl-CoA, respectively. Is involved in a myo-inositol catabolic pathway. Bicarbonate, and not CO2, is the end-product of the enzymatic reaction.
  Evidence for the pathway: by sequence model
